VHC1 (SGD:S000000439)
Organism: Saccharomyces cerevisiae S288C
Type: Gene Ontology causal activity model

Annotated activities:
- VHC1 acts in vacuolar transmembrane transport [PMID 23022132]
- VHC1 acts in potassium ion homeostasis [PMID 23022132]
- VHC1 has potassium:chloride symporter activity [PMID 23022132]
Other statements:
- VHC1 (located in fungal-type vacuole membrane) [PMID 19001347]
- VHC1 (located in vacuolar membrane) [PMID 23022132]
- VHC1 (located in vacuole-mitochondrion membrane contact site) [PMID 25026036]